Pathway figure: Schematic model depicting how ERK1/2 activity is transduced through the Shoc2 scaffold
Paper: The function of Shoc2: A scaffold and beyond. Eun Ryoung Jang, et al. Commun Integr Biol. 2016 Jul-Aug;9(4):e1188241. PMC4988449, F1
Candidate Homo sapiens genes, from OCR of the figure and alias matching: ERBIN, PPIC, SCRIB, PSMC5, SHOC1, SHOC2
Candidate Mus musculus genes, from OCR of the figure and alias matching: ras, Erbin, Ppic, Scrib, Psmc5, Shoc1, Shoc2

Caption: Schematic model depicting how ERK1/2 activity is transduced through the Shoc2 scaffold. Shoc2 routes Ras-Raf signals of the ERK1/2 pathway. (A) In the complex with Shoc2, PP1c dephosphorylates inhibitory Serine 259 of Raf-1 to facilitate signal transmission. (B) SCRIB competes with Shoc2 for PP1 binding thereby reducing ERK1/2 signaling. (C) Erbin disrupts the formation of Shoc2/Ras/Raf1 complexes to inhibit Shoc2-ERK1/2 signals. (D) Activation of the ERK1/2 pathway leads to an allosteric reversible ubiquitination of Shoc2 and, subsequently of Raf-1, by the E3 ligase HUWE1. HUWE1-mediated ubiquitination of Raf-1 fine-tunes its activity. In addition, ubiquitination triggers accumulation of Shoc2 complexes on the late endosomes/multi-vesicular bodies (LE/MVBs). On endosomes, Shoc2 complexes undergo remodeling by AAA+ ATPase PSMC5. The mechanoenzyme activity of this ATPases is utilized to reduce ubiquitination of Shoc2 and Raf-1 and, possibly, to reactivate the complex.
